ODC1: pathway-derived functional interactions
Reactome functional interaction network. Organism: Homo sapiens.

ODC1 is acted on by [catalysis] ADRM1, PSMA1, PSMA2, PSMA3, PSMA4, PSMA5, PSMA6, PSMA7, PSMB1, PSMB2, PSMB3, PSMB4, PSMB5, PSMB6, PSMB7, PSMC1, PSMC2, PSMC3, PSMC4, PSMC5, PSMC6, PSMD1, PSMD11, PSMD12, PSMD13, PSMD14, PSMD2, PSMD3, PSMD6, PSMD7, PSMD8, SEM1.
ODC1 is acted on by [expression control] CREB1, MYC, SP1, STAT3, WT1.
ODC1 is functionally linked, without direction, to [same complex, shared input] AZIN1, NQO1, OAZ1, OAZ2, OAZ3.